Organism: Scheffersomyces stipitis (strain ATCC 58785 / CBS 6054 / NBRC 10063 / NRRL Y-11545) (Yeast) (Pichia stipitis)

Member: Transketolase, gene TKT, UniProt P34736, EC 2.2.1.1
  D-sedoheptulose 7-phosphate + D-glyceraldehyde 3-phosphate = aldehydo-D-ribose 5-phosphate + D-xylulose 5-phosphate [RHEA:10508] PMID:27578891
  Cofactors: Mg(2+), Ca(2+), Mn(2+), Co(2+), thiamine diphosphate
  Function: Catalyzes the transfer of a two-carbon ketol group from a ketose donor to an aldose acceptor, via a covalent intermediate with the cofactor thiamine pyrophosphate (PubMed:27578891). Thus, catalyzes the reversible transfer of a two-carbon ketol group from sedoheptulose-7-phosphate to glyceraldehyde-3-phosphate, producing xylulose-5-phosphate and ribose-5-phosphate (PubMed:27578891). The two-carbon ketol group is abstracted by thiamine pyrophosphate, probably via a diradical single electron transfer mechanism before being transferred to the aldose acceptor sugar (PubMed:30155962). Can utilize fructose-6-phosphate as a ketose donor and erythrose-4-phosphate as an aldose acceptor (PubMed:27578891).
  Evidence for the pathway: curator inference

Sub-pathway: D-ribose 5-phosphate from D-ribulose 5-phosphate (non-oxidative stage)
Step 1 of 1: Ribose-5-phosphate isomerase, gene RKI1, UniProt A3LP13, EC 5.3.1.6
  aldehydo-D-ribose 5-phosphate = D-ribulose 5-phosphate [RHEA:14657]
  Location: Cytoplasm

Pathway: pentose phosphate pathway (carbohydrate degradation) in Scheffersomyces stipitis (strain ATCC 58785 / CBS 6054 / NBRC 10063 / NRRL Y-11545) (Yeast) (Pichia stipitis).
